Type: protein
Organism: Homo sapiens

Curated causal relations that act on it:
NFE2L2 (Nuclear factor erythroid 2-related factor 2) increases the expression of [this protein] by transcriptional regulation.
  Evidence (PMID 39534872; Homo sapiens): NFE2L2 is stabilized and translocates to the nucleus, where it dimerizes with sMAF proteins. This complex binds to AREs to mediate the transcription of genes involved in iron metabolism, GSH metabolism, and ROS detoxification.Two critical enzymes in this pathway, ATP binding cassette subfamily B member 6 (ABCB6) and ferrochelatase ([this protein]), are regulated by the transcription factor NFE2L2 and play significant roles in inhibiting ferroptosis when upregulated.

Regulated entity: FECH
Identifier: P22830
Protein name: Ferrochelatase, mitochondrial